Glucosinolate biosynthesis in Gloeocapsopsis dulcis
Subsystem of Moore2023 - Gloeocapsopsis dulcis model  (BioModels MODEL2303050001), a genome-scale metabolic model of Gloeocapsopsis dulcis. It holds 3 reactions.
The model assigns no subsystems; reactions are grouped by the KEGG pathway of their KEGG reaction, so a group may be only a fragment of its pathway.

- 2-Oxoglutarate + L-Valine ⇌ L-Glutamate + 3-Methyl-2-oxobutanoate in the cytosol. L-Valine:2-oxoglutarate aminotransferase (EC 2.6.1.42, 2.6.1.6), no gene assigned. Rhea 24816; KEGG R01214; MetaNetX MNXR96230.
- 2-Oxoglutarate + L-Leucine ⇌ L-Glutamate + 4MOP in the cytosol. L-Leucine:2-oxoglutarate aminotransferase (EC 2.6.1.67, 2.6.1.42, 2.6.1.6), no gene assigned. Rhea 18324; KEGG R01090; MetaNetX MNXR96229.
- 2-Oxoglutarate + L-Isoleucine ⇌ L-Glutamate + 3MOP in the cytosol. L-Isoleucine:2-oxoglutarate aminotransferase (EC 2.6.1.42), no gene assigned. Rhea 24804; KEGG R02199; MetaNetX MNXR96228.